Clic4 (chloride intracellular channel 4)
Mus musculus, PhosphoSitePlus regulatory sites

Protein type: Membrane protein, integral
UniProt: Q9QYB1

Modified sites with a known effect (1):
- S108 phosphorylation: PPKYLKLsPKHPESN | function: protein stabilization | process: apoptosis, induced | PMID 30237421
